Lrig1 (MGI:MGI:107935)
Organism: Mus musculus
Type: Gene Ontology causal activity model

Annotated activities:
- Lrig1 acts causally upstream of or within hair cycle process [mutant phenotype: PMID 25340873]
- Lrig1 acts causally upstream of or within sensory perception of sound [mutant phenotype: PMID 24086156]
- Lrig1 acts causally upstream of or within otolith morphogenesis (results in morphogenesis of utricle) [genetic interaction: PMID 24086156]
- Lrig1 acts causally upstream of or within otolith morphogenesis (results in morphogenesis of saccule) [genetic interaction: PMID 24086156]
- Lrig1 acts causally upstream of or within innervation (occurs in cochlea) [genetic interaction: PMID 24086156]